# KRT25
Organism: Homo sapiens
Identifier: Q7Z3Z0
Protein name: Keratin, type I cytoskeletal 25

Regulation collected from pathway and interaction resources:
1. FOXP3 (Forkhead box protein P3) regulates transcription of KRT25 [HTRIdb; PMID 20554955]

Intercellular roles and location: ecm, intracellular